Reaction: OPC-6-CoA [side 1] = OPC-6-CoA [side 2]
Mass and charge balanced. Transport between compartments.
Compounds:
- OPC-6-CoA (MNXM738499; chebi:138431), C37H56N7O18P3S, charge -4, SMILES CC/C=C\C[C@@H]1C(=O)CC[C@@H]1CCCCCC(=O)SCCNC(=O)CCNC(=O)[C@H](O)C(C)(C)COP(=O)([O-])OP(=O)([O-])OC[C@H]1O[C@@H](N2C=NC3=C2N=CN=C3N)[C@H](O)[C@@H]1OP(=O)([O-])[O-]

The same reaction in each source database:
- ModelSEED: OPC6-CoA [inside] = OPC6-CoA [outside]

Names: TR_met696_c_x; TR_met696_c_m

Source identifiers: ModelSEED rxn31967, ModelSEED rxn31979
MetaNetX MNXR180076
